2-oxobutanoate degradation I

Source: MetaCyc pathway diagram

Identifier: PWY-5130

Processes:
1. NAD+ + 2-oxobutanoate + coenzyme A => NADH + propanoyl-CoA + CO2
   catalysed by: branched-chain α-keto acid dehydrogenase complex (branched-chain α-keto acid dehydrogenase E1 component β subunit, branched-chain α-keto acid dehydrogenase complex E2 component subunit, dihydrolipoyl dehydrogenase monomer, branched-chain α-keto acid dehydrogenase E1 component α subunit)
2. ATP + propanoyl-CoA + hydrogencarbonate <=> (S)-methylmalonyl-CoA + H+ + phosphate + ADP
   catalysed by: acyl CoA carboxylase (AccB, AccC, PccB); propionyl-CoA carboxylase (PccA, PccB); propionyl-CoA carboxylase [mitochondrial matrix] (inhibited by Na+ [mitochondrial matrix], K+ [mitochondrial matrix]); PccB; propionyl-CoA carboxylase (propionyl-CoA carboxylase α subunit, propionyl-CoA carboxylase β subunit); acyl CoA carboxylase holoenzyme (acyl CoA carboxylase carboxyltransferase subunit, acyl CoA carboxylase biotin carboxylase subunit, acyl CoA carboxylase biotin carboxyl carrier protein subunit) (needs or is activated by biotin) (inhibited by succinyl-CoA, malonyl-CoA, coenzyme A); propionyl-CoA carboxylase (Propionyl-CoA carboxylase beta chain, mitochondrial, Propionyl-CoA carboxylase alpha chain, mitochondrial)
3. (S)-methylmalonyl-CoA <=> (R)-methylmalonyl-CoA
   catalysed by: methylmalonyl-CoA epimerase [mitochondrial matrix]; methylmalonyl-CoA epimerase; methylmalonyl CoA epimerase; DL-methylmalonyl-CoA racemase (needs or is activated by succinyl-CoA, Fe2+, Mn2+, Co2+) (inhibited by Cd2+, propanoyl-CoA, Zn2+, octanoyl-CoA, coenzyme A, acetyl-CoA, malonyl-CoA, EDTA, butanoyl-CoA, Cu2+, glutaryl-CoA); Epi
4. (R)-methylmalonyl-CoA <=> succinyl-CoA
   catalysed by: MCM; ScpA (needs or is activated by adenosylcobalamin) (inhibited by Mn2+, Zn2+); McmA; methylmalonyl-CoA mutase [mitochondrion]; methylmalonyl-CoA mutase (methylmalonyl-CoA mutase small subunit, methylmalonyl-CoA mutase large subunit); methylmalonyl-CoA mutase (methylmalonyl-CoA mutase β subunit, methylmalonyl-CoA mutase α subunit); methylmalonyl-CoA mutase; methylmalonyl-CoA mutase (MutB, MutA)
